E3 ubiquitin-protein ligase UBR4 (gene UBR4, UniProt Q5T4S7, HMDBP09275, locus 1p36.13); also called 600 kDa retinoblastoma protein-associated factor, N-recognin-4, RBAF600, Retinoblastoma-associated factor of 600 kDa, Zinc finger UBR1-type protein 1, p600

Organism: Homo sapiens
Type: enzyme
EC: 2.3.2.27
Location: Nucleus; Cytoplasm; Cytoplasm; Membrane; Multi-pass membrane protein (Potential); cytoskeleton
General function: Involved in ubiquitin-protein ligase activity
Specific function: E3 ubiquitin-protein ligase which is a component of the N-end rule pathway. Recognizes and binds to proteins bearing specific N-terminal residues that are destabilizing according to the N-end rule, leading to their ubiquitination and subsequent degradation. Together with clathrin, forms meshwork structures involved in membrane morphogenesis and cytoskeletal organization. Regulates integrin-mediated signaling. May play a role in activation of FAK in response to cell-matrix interactions
Domains: zf-UBR (PF02207)

Associated metabolites:
Adenosine monophosphate; Pyrophosphate; Adenosine triphosphate; Phosphate

Gene Ontology:
Function: cation binding; small conjugating protein ligase activity; ubiquitin-protein ligase activity; acid-amino acid ligase activity; ligase activity, forming carbon-nitrogen bonds; ligase activity; zinc ion binding; transition metal ion binding; ion binding; catalytic activity; binding; metal ion binding

References:
PMID 14702039, PMID 15489334, PMID 16710414, PMID 19608861, PMID 18669648, PMID 19690332, PMID 19369195, PMID 17924679, PMID 19413330, PMID 17974005, PMID 16959974, PMID 9455484, PMID 10718198, PMID 16214886, PMID 16247014, PMID 16061792